An enzyme

[Reaction]
- (2E,6E)-farnesyl diphosphate = beta-cubebene + diphosphate

[Reactions in KEGG]
- trans,trans-Farnesyl diphosphate <=> beta-Cubebene + Diphosphate (R10007)

[Substrates]
- (2E,6E)-farnesyl diphosphate

[Products]
- beta-cubebene; diphosphate

The enzyme described above: beta-cubebene synthase
EC 4.2.3.128
Class: Lyases > Carbon-oxygen lyases > Acting on phosphates
Systematic name: (2E,6E)-farnesyl-diphosphate diphosphate-lyase (cyclizing, beta-cubebene-forming)
Also called: cop4; Mg25

[Comment]
- Isolated from the fungus Coprinus cinereus. The enzyme also forms (+)-delta-cadinene, beta-copaene, (+)-sativene and traces of several other sequiterpenoids [2-4]. It is found in many higher plants such as Magnolia grandiflora (Southern Magnolia) together with germacrene A [1]. See EC 4.2.3.13, (+)-delta-cadinene synthase, EC 4.2.3.127, beta-copaene synthase, EC 4.2.3.129, (+)-sativene synthase, and EC 4.2.3.23, germacrene A synthase.

[Orthologs]
- beta-cubebene synthase (MG25, K21982)
- cubebol/beta-copaene/beta-cubebene/(+)-sativene synthase (COP4, K22058)

[History]
- EC 4.2.3.128 created 2012

[References]
- Lee S and Chappell J. Biochemical and genomic characterization of terpene synthases in Magnolia grandiflora. Plant Physiol 147:1017-33 (2008) PMID:18467455
- Agger S et al. Diversity of sesquiterpene synthases in the basidiomycete Coprinus cinereus. Mol Microbiol 72:1181-95 (2009) PMID:19400802
- Lopez-Gallego F et al. Sesquiterpene synthases Cop4 and Cop6 from Coprinus cinereus: catalytic promiscuity and cyclization of farnesyl pyrophosphate geometric isomers. Chembiochem 11:1093-106 (2010) PMID:20419721
- Lopez-Gallego F et al. Selectivity of fungal sesquiterpene synthases: role of the active site's H-1 alpha loop in catalysis. Appl Environ Microbiol 76:7723-33 (2010) PMID:20889795
